Data on one enzyme class from the literature (BRENDA) (part 6 of 19)

Substrates and products (continued):
- ATP + H2O + progesterone/in -> ADP + phosphate + progesterone/out; Homo sapiens, Cricetulus griseus, Candida albicans [Wan 2006, Fong 2007, Eckford 2008, Puri 2009, Laberge 2014]
- ATP + H2O + progesterone/in -> ADP + phosphate + progesterone/out (P-gp substrate); Homo sapiens [Garrigues 2002]
- ATP + H2O + progesterone[side 1] -> ADP + phosphate + progesterone[side 2] (substrate for P-glycoprotein); Homo sapiens [Arana 2017]
- ATP + H2O + propafenone[side 1] -> ADP + phosphate + propafenone[side 2] (substrate for P-glycoprotein); Homo sapiens [Chen 2016]
- ATP + H2O + propoxyphene/in -> ADP + phosphate + propoxyphene/out; Mus musculus, Homo sapiens [Feng 2008]
- ATP + H2O + prostaglandin E2[side 1] -> ADP + phosphate + prostaglandin E2[side 2] (substrate for MRP1); Homo sapiens [Arana 2017]
- ATP + H2O + PSC-833[side 1] -> ADP + phosphate + PSC-833[side 2] (substrate for P-glycoprotein); Homo sapiens [Arana 2017]
- ATP + H2O + puromycin/in -> ADP + phosphate + puromycin/out; Homo sapiens [Fong 2008]
- ATP + H2O + quercetin 4'-beta-glucoside[side 1] -> ADP + phosphate + quercetin 4'-beta-glucoside[side 2] (substrate for MPR2); Homo sapiens [Chen 2016]
- ATP + H2O + quercetin[side 1] -> ADP + phosphate + quercetin[side 2]; Homo sapiens [Pan 2016]
- ATP + H2O + quercetin[side 1] -> ADP + phosphate + quercetin[side 2] (substrate for BCRP); Homo sapiens [Chen 2016]
- ATP + H2O + quercetin[side 1] -> ADP + phosphate + quercetin[side 2] (substrate for P-glycoprotein); Homo sapiens [Arana 2017]
- ATP + H2O + quinidine/in -> ADP + phosphate + quinidine/out; Mus musculus, Homo sapiens [Feng 2008]
- ATP + H2O + quinidine/in -> ADP + phosphate + quinidine/out (EC50 value 0.0164 mM); Homo sapiens [Shirasaka 2006]
- ATP + H2O + quinidine/in -> ADP + phosphate + quinidine/out (affinity of qunidine to MDR1 is higher at pH 7.4 than at pH 6.8. Protein concentration is inversely related to the maximum activation of ATPase activity achieved); Homo sapiens [Heikkinen 2008]
- ATP + H2O + quinidine[side 1] -> ADP + phosphate + quinidine[side 2]; Mus musculus [Esser 2017]
- ATP + H2O + quinidine[side 1] -> ADP + phosphate + quinidine[side 2] (substrate for P-glycoprotein); Homo sapiens [Chen 2016, Arana 2017]
- ATP + H2O + ranitidine[side 1] -> ADP + phosphate + ranitidine[side 2] (substrate for P-glycoprotein); Homo sapiens [Chen 2016]
- ATP + H2O + rapamycin[side 1] -> ADP + phosphate + rapamycin[side 2] (substrate for P-glycoprotein); Homo sapiens [Arana 2017]
- ATP + H2O + repaglinide/in -> ADP + phosphate + repaglinide/out; Homo sapiens [Chang 2006]
- ATP + H2O + resazurine/in -> ADP + phosphate + resazurine/out; Candida albicans [BRENDA reference 733389]
- ATP + H2O + reserpine[side 1] -> ADP + phosphate + reserpine[side 2] (substrate for BCRP); Homo sapiens [Chen 2016]
- ATP + H2O + resorufine/in -> ADP + phosphate + resorufine/out; Candida albicans [BRENDA reference 733389]
- ATP + H2O + resveratrol disulfate/in -> ADP + phosphate + resveratrol disulfate/out (substrate of BCRP in vitro); Mus musculus [van de Wetering 2009]
- ATP + H2O + resveratrol-3-glucuronide/in -> ADP + phosphate + resveratrol-3-glucuronide/out (substrate of Mrp3 and BCRP in vitro as sulfate); Mus musculus [van de Wetering 2009]
- ATP + H2O + resveratrol-3-sulfate [side 1] -> ADP + phosphate + resveratrol-3-sulfate [side 2]; Mus musculus [van de Wetering 2009]
- ATP + H2O + resveratrol/in -> ADP + phosphate + resveratrol/out (substrate of BCRP in vitro as sulfate); Mus musculus [van de Wetering 2009]
- ATP + H2O + rhodamine 123 /in -> ADP + phosphate + rhodamine 123 /out; Homo sapiens [Molnar 2009]
- ATP + H2O + rhodamine 123/in -> ADP + phosphate + rhodamine 123/out; Homo sapiens, Cricetulus griseus, Trypanosoma cruzi, Trypanosoma cruzi Y [Al-Shawi 2003, Wang 2006, Eckford 2008, Yang 2008, Namanja 2009, Wei 2011, Sato 2009, Nabekura 2010, Campos 2013]
- ATP + H2O + rhodamine 123/in -> ADP + phosphate + rhodamine 123/out (fluorescent substrate); Homo sapiens [Wesolowska 2009]
- ATP + H2O + rhodamine 123/in -> ADP + phosphate + rhodamine 123/out (less efficient substrate than tetramethylrosamine); Cricetulus griseus [Lu 2001]
- ATP + H2O + rhodamine 123[side 1] -> ADP + phosphate + rhodamine 123[side 2]; Homo sapiens, Mus musculus [Horsey 2016, Pan 2016, Esser 2017]
- ATP + H2O + rhodamine 123[side 1] -> ADP + phosphate + rhodamine 123[side 2] (substrate for P-glycoprotein); Homo sapiens [Chen 2016, Arana 2017]
- ATP + H2O + rhodamine 6-G/in -> ADP + phosphate + rhodamine 6-G/out; Candida albicans [Prasad 2012]
- ATP + H2O + rhodamine 6G/in -> ADP + phosphate + rhodamine 6G/out; Candida albicans, Saccharomyces cerevisiae [Puri 2009, Golin 2015]
- ATP + H2O + rhodamine 6G/in -> ADP + phosphate + rhodamine 6G/out (recombinant Cdr1p); Candida albicans [Jha 2004]
- ATP + H2O + rhodamine 6G/in -> ADP + phosphate + rhodamine 6G/out (substrate for Snq2p and Pdr5p); Saccharomyces cerevisiae [Tsujimoto 2015]
- ATP + H2O + rhodamine 6G[side 1] -> ADP + phosphate + rhodamine 6G[side 2]; Saccharomyces cerevisiae, Saccharomyces cerevisiae BY4741, Homo sapiens [Dou 2016, Enright 2018]
- ATP + H2O + rhodamine B/in -> ADP + phosphate + rhodamine B/out; Homo sapiens [Sato 2009]
- ATP + H2O + rhodamine B[side 1] -> ADP + phosphate + rhodamine B[side 2]; Streptomyces peucetius [Rahman 2018]
- ATP + H2O + rhodamine-123[side 1] -> ADP + phosphate + rhodamine-123[side 2]; Homo sapiens [Revalde 2015]
- ATP + H2O + riboflavin[side 1] -> ADP + phosphate + riboflavin[side 2]; Homo sapiens [Horsey 2016]
- ATP + H2O + riboflavin[side 1] -> ADP + phosphate + riboflavin[side 2] (substrate for BCRP); Homo sapiens [Arana 2017]
- ATP + H2O + rifampicin/in -> ADP + phosphate + rifampicin/out; Streptomyces peucetius [Li 2014]
- ATP + H2O + rifampicin[side 1] -> ADP + phosphate + rifampicin[side 2] (substrate for P-glycoprotein); Homo sapiens [Chen 2016]
- ATP + H2O + rifampin[side 1] -> ADP + phosphate + rifampin[side 2]; Enterococcus faecalis [Huerlimann 2016]
- ATP + H2O + risperidone/in -> ADP + phosphate + risperidone/out; Mus musculus, Homo sapiens [Feng 2008]
- ATP + H2O + ritonavir/in -> ADP + phosphate + ritonavir/out; Rattus norvegicus, Mus musculus, Homo sapiens [Booth-Genthe 2006, Feng 2008, Holmstock 2010]
- ATP + H2O + ritonavir[side 1] -> ADP + phosphate + ritonavir[side 2]; Homo sapiens, Rattus norvegicus [Tocchetti 2016]
- ATP + H2O + ritonavir[side 1] -> ADP + phosphate + ritonavir[side 2] (substrate for MPR2); Homo sapiens [Chen 2016]
- ATP + H2O + ritonavir[side 1] -> ADP + phosphate + ritonavir[side 2] (substrate for P-glycoprotein); Homo sapiens [Chen 2016]
- ATP + H2O + ritonavir[side 1] -> ADP + phosphate + ritonavir[side 2] (substrate for P-glycoprotein and MRP1); Homo sapiens [Arana 2017]
- ATP + H2O + rosuvastatin[side 1] -> ADP + phosphate + rosuvastatin[side 2] (substrate for BCRP); Homo sapiens [Chen 2016]
- ATP + H2O + S-2,4-dinitrophenylglutathione/in -> ADP + phosphate + S-2,4-dinitrophenylglutathione/out; Rattus norvegicus, Homo sapiens, Macaca fascicularis [Arias 2009, Yasunaga 2008]
- ATP + H2O + salmeterol/in -> ADP + phosphate + salmeterol/out; Homo sapiens [Chang 2006]
- ATP + H2O + saquinavir/in -> ADP + phosphate + saquinavir/out; Homo sapiens [Lagas 2009]
- ATP + H2O + saquinavir[side 1] -> ADP + phosphate + saquinavir[side 2]; Homo sapiens, Rattus norvegicus [Tocchetti 2016]
- ATP + H2O + saquinavir[side 1] -> ADP + phosphate + saquinavir[side 2] (substrate for MPR2); Homo sapiens [Chen 2016]
- ATP + H2O + saquinavir[side 1] -> ADP + phosphate + saquinavir[side 2] (substrate for P-glycoprotein); Homo sapiens [Chen 2016]
- ATP + H2O + sertraline/in -> ADP + phosphate + sertraline/out; Mus musculus, Homo sapiens [Feng 2008, Meyer 2013]
- ATP + H2O + simvastatin[side 1] -> ADP + phosphate + simvastatin[side 2] (substrate for P-glycoprotein); Homo sapiens [Chen 2016]
- ATP + H2O + sirolimus[side 1] -> ADP + phosphate + sirolimus[side 2] (substrate for P-glycoprotein); Homo sapiens [Chen 2016]
- ATP + H2O + SN-38/in -> ADP + phosphate + SN-38/out; Homo sapiens [Hopper-Borge 2009]
- ATP + H2O + SN-38[side 1] -> ADP + phosphate + SN-38[side 2] (SN-38 is 7-ethyl-10-hydroxy-CPT); Homo sapiens [Murakami 2017]
- ATP + H2O + SN-38[side 1] -> ADP + phosphate + SN-38[side 2] (substrate for MPR2 and BCRP); Homo sapiens [Chen 2016]
- ATP + H2O + sparfloxacin[side 1] -> ADP + phosphate + sparfloxacin[side 2] (substrate for P-glycoprotein); Homo sapiens [Chen 2016]
- ATP + H2O + staurosporine[side 1] -> ADP + phosphate + staurosporine[side 2] (substrate for P-glycoprotein); Homo sapiens [Arana 2017]
- ATP + H2O + tacrolimus[side 1] -> ADP + phosphate + tacrolimus[side 2] (substrate for P-glycoprotein); Homo sapiens [Chen 2016]
- ATP + H2O + talinolol/in -> ADP + phosphate + talinolol/out; Homo sapiens [Tachibana 2009]
- ATP + H2O + tamoxifen[side 1] -> ADP + phosphate + tamoxifen[side 2] (substrate for P-glycoprotein); Homo sapiens [Chen 2016, Arana 2017]
- ATP + H2O + taurochenodeoxycholic acid[side 1] -> ADP + phosphate + taurochenodeoxycholic acid[side 2]; Clonorchis sinensis [Dai 2017a]
- ATP + H2O + taurocholic acid[side 1] -> ADP + phosphate + taurocholic acid[side 2]; Clonorchis sinensis [Dai 2017a]
- ATP + H2O + taurodeoxycholic acid[side 1] -> ADP + phosphate + taurodeoxycholic acid[side 2]; Clonorchis sinensis [Dai 2017a]
- ATP + H2O + taurolithocholic acid[side 1] -> ADP + phosphate + taurolithocholic acid[side 2]; Clonorchis sinensis [Dai 2017a]
- ATP + H2O + taxol[side 1] -> ADP + phosphate + taxol[side 2] (substrate for P-glycoprotein); Homo sapiens [Arana 2017]
- ATP + H2O + telmisartan/in -> ADP + phosphate + telmisartan/out; Homo sapiens [Chang 2006]
- ATP + H2O + temocaprilate[side 1] -> ADP + phosphate + temocaprilate[side 2] (substrate for MPR2); Homo sapiens [Chen 2016]
- ATP + H2O + temozolomide[side 1] -> ADP + phosphate + temozolomide[side 2] (substrate for ABCB1); Homo sapiens [Beretta 2017]
- ATP + H2O + teniposide[side 1] -> ADP + phosphate + teniposide[side 2] (substrate for P-glycoprotein); Homo sapiens [Arana 2017]
- ATP + H2O + teniposide[side 1] -> ADP + phosphate + teniposide[side 2] (substrate for P-glycoprotein and BCRP); Homo sapiens [Chen 2016]
- ATP + H2O + terfenadine[side 1] -> ADP + phosphate + terfenadine[side 2] (substrate for P-glycoprotein); Homo sapiens [Chen 2016]
- ATP + H2O + tetracycline[side 1] -> ADP + phosphate + tetracycline[side 2]; Enterococcus faecalis [Huerlimann 2016]
- ATP + H2O + tetracycline[side 1] -> ADP + phosphate + tetracycline[side 2] (substrate for P-glycoprotein); Homo sapiens [Chen 2016]
- ATP + H2O + tetramethylrhodamine/in -> ADP + phosphate + tetramethylrhodamine/out (better substrate than rhodamine 123, temperature dependence of the rate of tetramethylrosamine transport, the rate of drug transport may be dominated by partitioning of drug into the membrane bilayer); Cricetulus griseus [Lu 2001]
- ATP + H2O + tetramethylrosamine/in -> ADP + phosphate + tetramethylrosamine/out; Cricetulus griseus, Helicoverpa armigera [Eckford 2008, Aurade 2010]
- ATP + H2O + tiapamil[side 1] -> ADP + phosphate + tiapamil[side 2] (substrate for P-glycoprotein); Homo sapiens [Chen 2016]
- ATP + H2O + topotecan[side 1] -> ADP + phosphate + topotecan[side 2]; Homo sapiens [Revalde 2015, Horsey 2016]
- ATP + H2O + topotecan[side 1] -> ADP + phosphate + topotecan[side 2] (substrate for P-glycoprotein and BCRP); Homo sapiens [Chen 2016]
- ATP + H2O + trans-flupentixol[side 1] -> ADP + phosphate + trans-flupentixol[side 2] (substrate for P-glycoprotein); Homo sapiens [Chen 2016]
- ATP + H2O + trans-resveratrol[side 1] -> ADP + phosphate + trans-resveratrol[side 2]; Homo sapiens, Rattus norvegicus [Tocchetti 2016]
- ATP + H2O + trazodone/in -> ADP + phosphate + trazodone/out; Mus musculus, Homo sapiens [Feng 2008]
- ATP + H2O + trifluoperazine[side 1] -> ADP + phosphate + trifluoperazine[side 2] (substrate for P-glycoprotein); Homo sapiens [Chen 2016]
- ATP + H2O + Triton X-100/in -> ADP + phosphate + Triton X-100/out; Mus musculus [Li-Blatter 2009]
- ATP + H2O + Triton X-100/in -> ADP + phosphate + Triton X-100/out (above the critical micellar concentration, Triton X-100 leads to a rapid and irreversible decrease in extracellular acidification rate in both, wild-type and transfected cells which is due to cell lysis); Homo sapiens [Nervi 2010]
- ATP + H2O + Tween 80/in -> ADP + phosphate + Tween 80/out; Mus musculus, Homo sapiens [Li-Blatter 2009, Nervi 2010]
- ATP + H2O + urate/in -> ADP + phosphate + urate/out; Homo sapiens [Russel 2008]
- ATP + H2O + valinomycin/in -> ADP + phosphate + valinomycin/out; Cricetulus griseus, Homo sapiens [Al-Shawi 2003, Kimura 2007]
- ATP + H2O + valinomycin[side 1] -> ADP + phosphate + valinomycin[side 2] (substrate for P-glycoprotein); Homo sapiens [Chen 2016]
- ATP + H2O + valspodar[side 1] -> ADP + phosphate + valspodar[side 2] (substrate for P-glycoprotein); Homo sapiens [Chen 2016]
- ATP + H2O + verapamil/in -> ADP + phosphate + verapamil/out; Homo sapiens, Cricetulus griseus, Mus musculus, Plasmodium falciparum, Streptomyces peucetius, Trypanosoma cruzi, Trypanosoma cruzi Y [Kern 2004, Al-Shawi 2003, Tombline 2006a, Wan 2006, Feng 2008, Lekostaj 2008, Fong 2007, Wesolowska 2009, Gannon 2009, Kodan 2009, Ali 2009, Namanja 2009, Li-Blatter 2009, Choi 2010, Sato 2009, Eng 2010, Nervi 2010, Wise 2012, Swartz 2014, Li 2014, Campos 2013, Meyer 2013]
- ATP + H2O + verapamil/in -> ADP + phosphate + verapamil/out (EPR spin-labeled verapamil is an excellent transport substrate, the affinity is 10fold higher than for unlabeled verapamil); Homo sapiens [Omote 2002]
- ATP + H2O + verapamil/in -> ADP + phosphate + verapamil/out (P-gp substrate); Homo sapiens [Garrigues 2002]
- ATP + H2O + verapamil/in -> ADP + phosphate + verapamil/out (product: EC50 value 0.00285 mM); Homo sapiens [Shirasaka 2006]
- ATP + H2O + verapamil/in -> ADP + phosphate + verapamil/out (product: affinity of verapamil to MDR1 is higher at pH 7.4 than at pH 6.8. Protein concentration is inversely related to the maximum activation of ATPase activity achieved); Homo sapiens [Heikkinen 2008]
- ATP + H2O + verapamil/in -> ADP + phosphate + verapamil/out (unlabeled and spin-labeled verapamil); Homo sapiens [Al-Shawi 2003]
- ATP + H2O + verapamil[side 1] -> ADP + phosphate + verapamil[side 2]; Streptomyces peucetius, Homo sapiens, Mus musculus [Rahman 2018, Pan 2016, Esser 2017, Enright 2018, Guan 2015]
- ATP + H2O + verapamil[side 1] -> ADP + phosphate + verapamil[side 2] (substrate for P-glycoprotein); Homo sapiens [Chen 2016, Arana 2017]
- ATP + H2O + vinblastine sulfate/in -> ADP + phosphate + vinblastine sulfate/out; Homo sapiens [Yang 2008]
- ATP + H2O + vinblastine/in -> ADP + phosphate + vinblastine/out; Lactococcus lactis, Homo sapiens, Rattus norvegicus, Cricetulus griseus, Macaca fascicularis, Streptomyces peucetius [Reuter 2003, Al-Shawi 2003, Booth-Genthe 2006, Kimura 2007, Shirasaka 2006, Eckford 2008, Crowley 2009, Fong 2008, Yasunaga 2008, Gannon 2009, Sato 2009, Jutabha 2010, Eng 2010, Li 2014, Ebert 2012]
- ATP + H2O + vinblastine[side 1] -> ADP + phosphate + vinblastine[side 2]; Streptomyces peucetius, Bos taurus, Homo sapiens, Rattus norvegicus [Rahman 2018, Johnson 2017, Pan 2016, Tocchetti 2016]
- ATP + H2O + vinblastine[side 1] -> ADP + phosphate + vinblastine[side 2] (substrate for P-glycoprotein); Homo sapiens [Arana 2017]
- ATP + H2O + vinblastine[side 1] -> ADP + phosphate + vinblastine[side 2] (substrate for P-glycoprotein and MPR2); Homo sapiens [Chen 2016]
- ATP + H2O + vincristine sulfate/in -> ADP + phosphate + vincristine sulfate/out; Homo sapiens [Yang 2008]
- ATP + H2O + vincristine/in -> ADP + phosphate + vincristine/out; Homo sapiens [Hopper-Borge 2009, Grant 2008]
- ATP + H2O + vincristine[side 1] -> ADP + phosphate + vincristine[side 2]; Bos taurus [Johnson 2017]
- ATP + H2O + vincristine[side 1] -> ADP + phosphate + vincristine[side 2] (substrate for P-glycoprotein); Homo sapiens [Arana 2017]
- ATP + H2O + vincristine[side 1] -> ADP + phosphate + vincristine[side 2] (substrate for P-glycoprotein and MPR2); Homo sapiens [Chen 2016]
- ATP + H2O + VP-16/in -> ADP + phosphate + VP-16/out; Homo sapiens [Grant 2008, Yang 2008]
- ATP + H2O + xenobiotic/in -> ADP + phosphate + xenobiotic/out; Homo sapiens, Cricetulus griseus, Candida albicans, Macaca fascicularis, Schistosoma mansoni, Mus musculus [Molnar 2009, Eckford 2008, Puri 2009, Hopper-Borge 2009, Dong 2009, Yasunaga 2008, Messerli 2009, Kodan 2009, Russel 2008]
- ATP + H2O + xenobiotic/in -> ADP + phosphate + xenobiotic/out (ABC multidrug transporter Cdr1p, domain structure, roles of Cys-193 of the Walker A motif of the N-terminal nucleotide binding domain and of Lys-901 of the Walker A motif of the C-terminal nucleotide binding domain in ATPase function, the two nucleotide binding domains influence the Cdr1p function asymmetrically); Candida albicans [Jha 2004]
- ATP + H2O + xenobiotic/in -> ADP + phosphate + xenobiotic/out (ABC multidrug transporter LmrA, substrate specificity); Lactococcus lactis, Lactococcus lactis NZ9000 [Reuter 2003]
- ATP + H2O + xenobiotic/in -> ADP + phosphate + xenobiotic/out (ATP-dependent MRP1-mediated uptake of labeled substrates in membrane vesicles); Homo sapiens [Conseil 2009]
- ATP + H2O + xenobiotic/in -> ADP + phosphate + xenobiotic/out (ATP-dependent transport into inside-out membrane vesicles by recombinant enzymes, overview); Homo sapiens [Grant 2008]
- ATP + H2O + xenobiotic/in -> ADP + phosphate + xenobiotic/out (ATP-driven pumping of a variety of drugs out of cells, hydrophobic vacuum cleaner model of drug transport by P-glycoprotein); Homo sapiens [Omote 2002]
- ATP + H2O + xenobiotic/in -> ADP + phosphate + xenobiotic/out (MDR1, ABC transporter, which acts as ATP-driven pump that removes xenobiotics from the interior of cells, uses a wide variety of substrates); Homo sapiens [Wang 2001]
- ATP + H2O + xenobiotic/in -> ADP + phosphate + xenobiotic/out (P-gp catalyzes the ATP hydrolysis-dependent efflux of numerous amphiphilic compounds of unrelated chemical structures); Homo sapiens [Garrigues 2002]
- ATP + H2O + xenobiotic/in -> ADP + phosphate + xenobiotic/out (Pgp transports drugs out of cells, very broad specificity drug pump, thermodynamic analysis of ATP hydrolysis in the presence and absence of transport substrates, mechanism, model of drug transport); Homo sapiens [Al-Shawi 2003]

Enzyme: EC 7.6.2.2: ABC-type xenobiotic transporter.

References:
[Kern 2004] Kern, A.; Szentpetery, Z.; Liliom, K.; Bakos, E.; Sarkadi, B.; Varadi, A. Nucleotides and transported substrates modulate different steps of the ATPase catalytic cycle of MRP1 multidrug transporter (2004), Biochem. J., 380, 549-560.
[Wang 2001] Wang, E.J.; Casciano, C.N.; Clement, R.P.; Johnson, W.W. Evaluation of the interaction of loratadine and desloratadine with P-glycoprotein (2001), Drug Metab. Dispos., 29, 1080-1083.
[Lu 2001] Lu, P.; Liu, R.; Sharom, F.J. Drug transport by reconstituted P-glycoprotein in proteoliposomes. Effect of substrates and modulators, and dependence on bilayer phase state (2001), Eur. J. Biochem., 268, 1687-1697.
[Jha 2004] Jha, S.; Dabas, N.; Karnani, N.; Saini, P.; Prasad, R. ABC multidrug transporter Cdr1p of Candida albicans has divergent nucleotide-binding domains which display functional asymmetry (2004), FEMS Yeast Res., 5, 63-72.
[Omote 2002] Omote, H.; Al-Shawi, M.K. A novel electron paramagnetic resonance approach to determine the mechanism of drug transport by P-glycoprotein (2002), J. Biol. Chem., 277, 45688-45694.
[Reuter 2003] Reuter, G.; Janvilisri, T.; Venter, H.; Shahi, S.; Balakrishnan, L.; van Veen, H.W. The ATP binding cassette multidrug transporter LmrA and lipid transporter MsbA have overlapping substrate specificities (2003), J. Biol. Chem., 278, 35193-35198.
[Al-Shawi 2003] Al-Shawi, M.K.; Polar, M.K.; Omote, H.; Figler, R.A. Transition state analysis of the coupling of drug transport to ATP hydrolysis by P-glycoprotein (2003), J. Biol. Chem., 278, 52629-52640.
[Garrigues 2002] Garrigues, A.; Escargueil, A.E.; Orlowski, S. The multidrug transporter, P-glycoprotein, actively mediates cholesterol redistribution in the cell membrane (2002), Proc. Natl. Acad. Sci. USA, 99, 10347-10352.
[Tombline 2006a] Tombline, G.; Urbatsch, I.L.; Virk, N.; Muharemagic, A.; White, L.B.; Senior, A.E. Expression, purification, and characterization of cysteine-free mouse P-glycoprotein (2006), Arch. Biochem. Biophys., 445, 124-128.
[Wang 2006] Wang, Y.; Hao, D.; Stein, W.D.; Yang, L. A kinetic study of rhodamine123 pumping by P-glycoprotein (2006), Biochim. Biophys. Acta, 1758, 1671-1676.
[Booth-Genthe 2006] Booth-Genthe, C.L.; Louie, S.W.; Carlini, E.J.; Li, B.; Leake, B.F.; Eisenhandler, R.; Hochman, J.H.; Mei, Q.; Kim, R.B.; Rushmore, T.H.; Yamazaki, M. Development and characterization of LLC-PK1 cells containing Sprague-Dawley rat Abcb1a (Mdr1a): comparison of rat P-glycoprotein transport to human and mouse (2006), J. Pharmacol. Toxicol. Methods, 54, 78-89.
[Kimura 2007] Kimura, Y.; Kioka, N.; Kato, H.; Matsuo, M.; Ueda, K. Modulation of drug-stimulated ATPase activity of human MDR1/P-glycoprotein by cholesterol (2007), Biochem. J., 401, 597-605.
[Wan 2006] Wan, C.K.; Zhu, G.Y.; Shen, X.L.; Chattopadhyay, A.; Dey, S.; Fong, W.F. Gomisin A alters substrate interaction and reverses P-glycoprotein-mediated multidrug resistance in HepG2-DR cells (2006), Biochem. Pharmacol., 72, 824-837.
[Shirasaka 2006] Shirasaka, Y.; Onishi, Y.; Sakurai, A.; Nakagawa, H.; Ishikawa, T.; Yamashita, S. Evaluation of human P-glycoprotein (MDR1/ABCB1) ATPase activity assay method by comparing with in vitro transport measurements: Michaelis-Menten kinetic analysis to estimate the affinity of P-glycoprotein to drugs (2006), Biol. Pharm. Bull., 29, 2465-2471.
[Chang 2006] Chang, C.; Bahadduri, P.M.; Polli, J.E.; Swaan, P.W.; Ekins, S. Rapid identification of P-glycoprotein substrates and inhibitors (2006), Drug Metab. Dispos., 34, 1976-1984.
[Feng 2008] Feng, B.; Mills, J.B.; Davidson, R.E.; Mireles, R.J.; Janiszewski, J.S.; Troutman, M.D.; de Morais, S.M. In vitro P-glycoprotein assays to predict the in vivo interactions of P-glycoprotein with drugs in the central nervous system (2008), Drug Metab. Dispos., 36, 268-275.
[Heikkinen 2008] Heikkinen, A.T.; Moenkkoenen, J. Protein concentration and pH affect the apparent P-glycoprotein-ATPase activation kinetics (2008), Int. J. Pharm., 346, 169-172.
[Lekostaj 2008] Lekostaj, J.K.; Amoah, L.E.; Roepe, P.D. A single S1034C mutation confers altered drug sensitivity to PfMDR1 ATPase activity that is characteristic of the 7G8 isoform (2008), Mol. Biochem. Parasitol., 157, 107-111.
[Fong 2007] Fong, W.F.; Wan, C.K.; Zhu, G.Y.; Chattopadhyay, A.; Dey, S.; Zhao, Z.; Shen, X.L. Schisandrol A from Schisandra chinensis reverses P-glycoprotein-mediated multidrug resistance by affecting Pgp-substrate complexes (2007), Planta Med., 73, 212-220.
[Molnar 2009] Molnar, J.; Kars, M.D.; Guenduez, U.; Engi, H.; Schumacher, U.; Van Damme, E.J.; Peumans, W.J.; Makovitzky, J.; Gyemant, N.; Molnar, P. Interaction of tomato lectin with ABC transporter in cancer cells: Glycosylation confers functional conformation of P-gp (2009), Acta Histochem., 111, 329-333.
[Eckford 2008] Eckford, P.D.; Sharom, F.J. Interaction of the P-glycoprotein multidrug efflux pump with cholesterol: effects on ATPase activity, drug binding and transport (2008), Biochemistry, 47, 13686-13698.
[Crowley 2009] Crowley, E.; OMara, M.L.; Reynolds, C.; Tieleman, D.P.; Storm, J.; Kerr, I.D.; Callaghan, R. Transmembrane helix 12 modulates progression of the ATP catalytic cycle in ABCB1 (2009), Biochemistry, 48, 6249-6254.
[Puri 2009] Puri, N.; Gaur, M.; Sharma, M.; Shukla, S.; Ambudkar, S.V.; Prasad, R. The amino acid residues of transmembrane helix 5 of multidrug resistance protein CaCdr1p of Candida albicans are involved in substrate specificity and drug transport (2009), Biochim. Biophys. Acta, 1788, 1752-1761.
[Fong 2008] Fong, W.F.; Shen, X.L.; Globisch, C.; Wiese, M.; Chen, G.Y.; Zhu, G.Y.; Yu, Z.L.; Tse, A.K.; Hu, Y.J. Methoxylation of 3,4-aromatic side chains improves P-glycoprotein inhibitory and multidrug resistance reversal activities of 7,8-pyranocoumarin against cancer cells (2008), Bioorg. Med. Chem., 16, 3694-3703.
[Hopper-Borge 2009] Hopper-Borge, E.; Xu, X.; Shen, T.; Shi, Z.; Chen, Z.S.; Kruh, G.D. Human multidrug resistance protein 7 (ABCC10) is a resistance factor for nucleoside analogues and epothilone B (2009), Cancer Res., 69, 178-184.
[Dong 2009] Dong, X.; Mattingly, C.A.; Tseng, M.T.; Cho, M.J.; Liu, Y.; Adams, V.R.; Mumper, R.J. Doxorubicin and paclitaxel-loaded lipid-based nanoparticles overcome multidrug resistance by inhibiting P-glycoprotein and depleting ATP (2009), Cancer Res., 69, 3918-3926.
[Wesolowska 2009] Wesolowska, O.; Hendrich, A.B.; Laniapietrzak, B.; Wisniewski, J.; Molnar, J.; Ocsovszki, I.; Michalak, K. Perturbation of the lipid phase of a membrane is not involved in the modulation of MRP1 transport activity by flavonoids (2009), Cell. Mol. Biol. Lett., 14, 199-221.
[Grant 2008] Grant, C.E.; Gao, M.; DeGorter, M.K.; Cole, S.P.; Deeley, R.G. Structural determinants of substrate specificity differences between human multidrug resistance protein (MRP) 1 (ABCC1) and MRP3 (ABCC3) (2008), Drug Metab. Dispos., 36, 2571-2581.
[Arias 2009] Arias, A.; Villanueva, S.S.; Ruiz, M.L.; Luquita, M.G.; Veggi, L.M.; Pellegrino, J.M.; Vore, M.; Catania, V.A.; Mottino, A.D. Regulation of expression and activity of rat intestinal multidrug resistance-associated protein 2 by cholestatic estrogens (2009), Drug Metab. Dispos., 37, 1277-1285.
[Lagas 2009] Lagas, J.S.; van der Kruijssen, C.M.; van de Wetering, K.; Beijnen, J.H.; Schinkel, A.H. Transport of diclofenac by breast cancer resistance protein (ABCG2) and stimulation of multidrug resistance protein 2 (ABCC2)-mediated drug transport by diclofenac and benzbromarone (2009), Drug Metab. Dispos., 37, 129-136.
[Yasunaga 2008] Yasunaga, M.; Takemura, M.; Fujita, K.; Yabuuchi, H.; Wada, M.; Eur. J. Pharm. Sci. 35, 326-334 (2008) Molecular cloning and functional characterization of cynomolgus monkey multidrug resistance-associated protein 2 (MRP2)
[Gannon 2009] Gannon, M.K.; Holt, J.J.; Bennett, S.M.; Wetzel, B.R.; Loo, T.W.; Bartlett, M.C.; Clarke, D.M.; Sawada, G.A.; Higgins, J.W.; Tombline, G.; Raub, T.J.; Detty, M.R. Rhodamine inhibitors of P-glycoprotein: an amide/thioamide switch for ATPase activity (2009), J. Med. Chem., 52, 3328-3341.
[Yang 2008] Yang, Z.; Wu, D.; Bui, T.; Ho, R.J. A novel human multidrug resistance gene MDR1 variant G571A (G191R) modulates cancer drug resistance and efflux transport (2008), J. Pharmacol. Exp. Ther., 327, 474-481.
[Messerli 2009] Messerli, S.M.; Kasinathan, R.S.; Morgan, W.; Spranger, S.; Greenberg, R.M. Schistosoma mansoni P-glycoprotein levels increase in response to praziquantel exposure and correlate with reduced praziquantel susceptibility (2009), Mol. Biochem. Parasitol., 167, 54-59.
[Conseil 2009] Conseil, G.; Rothnie, A.J.; Deeley, R.G.; Cole, S.P. Multiple roles of charged amino acids in cytoplasmic loop 7 for expression and function of the multidrug and organic anion transporter MRP1 (ABCC1) (2009), Mol. Pharmacol., 75, 397-406.
[van de Wetering 2009] van de Wetering, K.; Burkon, A.; Feddema, W.; Bot, A.; de Jonge, H.; Somoza, V.; Borst, P. Intestinal breast cancer resistance protein (BCRP)/Bcrp1 and multidrug resistance protein 3 (MRP3)/Mrp3 are involved in the pharmacokinetics of resveratrol (2009), Mol. Pharmacol., 75, 876-885.
[Kodan 2009] Kodan, A.; Shibata, H.; Matsumoto, T.; Terakado, K.; Sakiyama, K.; Matsuo, M.; Ueda, K.; Kato, H. Improved expression and purification of human multidrug resistance protein MDR1 from baculovirus-infected insect cells (2009), Protein Expr. Purif., 66, 7-14.
[Russel 2008] Russel, F.G.; Koenderink, J.B.; Masereeuw, R. Multidrug resistance protein 4 (MRP4/ABCC4): a versatile efflux transporter for drugs and signalling molecules (2008), Trends Pharmacol. Sci., 29, 200-207.
[Ali 2009] Ali, M.M.; Agha, F.G.; El-Sammad, N.M.; Hassan, S.K. Modulation of anticancer drug-induced P-glycoprotein expression by naringin (2009), Z. Naturforsch. C, 64, 109-116.
[Namanja 2009] Namanja, H.A.; Emmert, D.; Pires, M.M.; Hrycyna, C.A.; Chmielewski, J. Inhibition of human P-glycoprotein transport and substrate binding using a galantamine dimer (2009), Biochem. Biophys. Res. Commun., 388, 672-676.
[Li-Blatter 2009] Li-Blatter, X.; Nervi, P.; Seelig, A. Detergents as intrinsic P-glycoprotein substrates and inhibitors (2009), Biochim. Biophys. Acta, 1788, 2335-2344.
[Aurade 2010] Aurade, R.M.; Jayalakshmi, S.K.; Sreeramulu, K. P-glycoprotein ATPase from the resistant pest, Helicoverpa armigera: purification, characterization and effect of various insecticides on its transport function (2010), Biochim. Biophys. Acta, 1798, 1135-1143.
[Wei 2011] Wei, N.; Sun, H.; Wang, F.; Liu, G. H1, a novel derivative of tetrandrine reverse P-glycoprotein-mediated multidrug resistance by inhibiting transport function and expression of P-glycoprotein (2011), Cancer Chemother. Pharmacol., 67, 1017-1025.
[Holmstock 2010] Holmstock, N.; Mols, R.; Annaert, P.; Augustijns, P. In situ intestinal perfusion in knockout mice demonstrates inhibition of intestinal P-glycoprotein by ritonavir causing increased darunavir absorption (2010), Drug Metab. Dispos., 38, 1407-1410.
[Choi 2010] Choi, D.H.; Chung, J.H.; Choi, J.S. Pharmacokinetic interaction between oral lovastatin and verapamil in healthy subjects: role of P-glycoprotein inhibition by lovastatin (2010), Eur. J. Clin. Pharmacol., 66, 285-290.
[Sato 2009] Sato, T.; Kodan, A.; Kimura, Y.; Ueda, K.; Nakatsu, T.; Kato, H. Functional role of the linker region in purified human P-glycoprotein (2009), FEBS J., 276, 3504-3516.
[Nabekura 2010] Nabekura, T.; Yamaki, T.; Hiroi, T.; Ueno, K.; Kitagawa, S. Inhibition of anticancer drug efflux transporter P-glycoprotein by rosemary phytochemicals (2010), Pharmacol. Res., 61, 259-263.
[Jutabha 2010] Jutabha, P.; Wempe, M.F.; Anzai, N.; Otomo, J.; Kadota, T.; Endou, H. Xenopus laevis oocytes expressing human P-glycoprotein: probing trans- and cis-inhibitory effects on [3H]vinblastine and [3H]digoxin efflux (2010), Pharmacol. Res., 61, 76-84.
[Tachibana 2009] Tachibana, T.; Kato, M.; Watanabe, T.; Mitsui, T.; Sugiyama, Y. Method for predicting the risk of drug-drug interactions involving inhibition of intestinal CYP3A4 and P-glycoprotein (2009), Xenobiotica, 39, 430-443.
[Eng 2010] Eng, K.T.; Berdis, A.J. A novel non-natural nucleoside that influences P-glycoprotein activity and mediates drug resistance (2010), Biochemistry, 49, 1640-1648.
[Nervi 2010] Nervi, P.; Li-Blatter, X.; Aanismaa, P.; Seelig, A. P-glycoprotein substrate transport assessed by comparing cellular and vesicular ATPase activity (2010), Biochim. Biophys. Acta, 1798, 515-525.
[Prasad 2012] Prasad, R.; Shah, A.; Sanwal, H.; Kapoor, K. Alanine scanning of all cysteines and construction of a functional cysteine-less Cdr1p, a multidrug ABC transporter of Candida albicans (2012), Biochem. Biophys. Res. Commun., 417, 508-513.
[Laberge 2014] Laberge, R.M.; Ambadipudi, R.; Georges, E. P-glycoprotein mediates the collateral sensitivity of multidrug resistant cells to steroid hormones (2014), Biochem. Biophys. Res. Commun., 447, 574-579.
[Golin 2015] Golin, J.; Ambudkar, S.V. The multidrug transporter Pdr5 on the 25th anniversary of its discovery: an important model for the study of asymmetric ABC transporters (2015), Biochem. J., 467, 353-363.
[Wise 2012] Wise, J.G. Catalytic transitions in the human MDR1 P-glycoprotein drug binding sites (2012), Biochemistry, 51, 5125-5141.
[BRENDA reference 733389] BRENDA reference 733389 
[Tsujimoto 2015] Tsujimoto, Y.; Shimizu, Y.; Otake, K.; Nakamura, T.; Okada, R.; Miyazaki, T.; Watanabe, K. Multidrug resistance transporters Snq2p and Pdr5p mediate caffeine efflux in Saccharomyces cerevisiae (2015), Biosci. Biotechnol. Biochem., 79, 1103-1110.
[Swartz 2014] Swartz, D.J.; Mok, L.; Botta, S.K.; Singh, A.; Altenberg, G.A.; Urbatsch, I.L. Directed evolution of P-glycoprotein cysteines reveals site-specific, non-conservative substitutions that preserve multidrug resistance (2014), Biosci. Rep., 34, e00116.
[Li 2014] Li, W.; Sharma, M.; Kaur, P. The DrrAB efflux system of Streptomyces peucetius is a multidrug transporter of broad substrate specificity (2014), J. Biol. Chem., 289, 12633-12646.
[Ebert 2012] Ebert, S.P.; Wetzel, B.; Myette, R.L.; Conseil, G.; Cole, S.P.; Sawada, G.A.; Loo, T.W.; Bartlett, M.C.; Clarke, D.M.; Detty, M.R. Chalcogenopyrylium compounds as modulators of the ATP-binding cassette transporters P-glycoprotein (P-gp/ABCB1) and multidrug resistance protein 1 (MRP1/ABCC1) (2012), J. Med. Chem., 55, 4683-4699.
[Campos 2013] Campos, M.C.; Castro-Pinto, D.B.; Ribeiro, G.A.; Berredo-Pinho, M.M.; Gomes, L.H.; da Silva Bellieny, M.S.; Goulart, C.M.; Echevarria, A.; Leon, L.L. P-glycoprotein efflux pump plays an important role in Trypanosoma cruzi drug resistance (2013), Parasitol. Res., 112, 2341-2351.
[Meyer 2013] Meyer, M.R.; Orschiedt, T.; Maurer, H.H. Michaelis-Menten kinetic analysis of drugs of abuse to estimate their affinity to human P-glycoprotein (2013), Toxicol. Lett., 217, 137-142.
[Huerlimann 2016] Huerlimann, L.M.; Corradi, V.; Hohl, M.; Bloemberg, G.V.; Tieleman, D.P.; Seeger, M.A. The heterodimeric ABC transporter EfrCD mediates multidrug efflux in Enterococcus faecalis (2016), Antimicrob. Agents Chemother., 60, 5400-5411 .
[Rahman 2018] Rahman, S.J.; Kaur, P. Conformational changes in a multidrug resistance ABC transporter DrrAB Fluorescence-based approaches to study substrate binding (2018), Arch. Biochem. Biophys., 658, 31-45 .
[Revalde 2015] Revalde, J.; Li, Y.; Hawkins, B.; Rosengren, R.; Paxton, J. Heterocyclic cyclohexanone monocarbonyl analogs of curcumin can inhibit the activity of ATP-binding cassette transporters in cancer multidrug resistance (2015), Biochem. Pharmacol., 93, 305-317 .
[Horsey 2016] Horsey, A.J.; Cox, M.H.; Sarwat, S.; Kerr, I.D. The multidrug transporter ABCG2 still more questions than answers (2016), Biochem. Soc. Trans., 44, 824-830 .
[Chen 2016] Chen, Z.; Shi, T.; Zhang, L.; Zhu, P.; Deng, M.; Huang, C.; Hu, T.; Jiang, L.; Li, J. Mammalian drug efflux transporters of the ATP binding cassette (ABC) family in multidrug resistance A review of the past decade (2016), Cancer Lett., 370, 153-164 .
[Johnson 2017] Johnson, Z.L.; Chen, J. Structural basis of substrate recognition by the multidrug resistance protein MRP1 (2017), Cell, 168, 1075-1085 .
[Arana 2017] Arana, M.R.; Altenberg, G. ATP-binding cassette exporters structure and mechanism with a focus on P-glycoprotein and MRP1 (2017), Curr. Med. Chem., 25, 1-17 .
[Murakami 2017] Murakami, M.; Ohnuma, S.; Fukuda, M.; Chufan, E.E.; Kudoh, K.; Kanehara, K.; Sugisawa, N.; Ishida, M.; Naitoh, T.; Shibata, H.; Iwabuchi, Y.; Ambudkar, S.V.; Unno, M. Synthetic analogs of curcumin modulate the function of multidrug resistance-linked ATP-binding cassette transporter ABCG2 (2017), Drug Metab. Dispos., 45, 1166-1177 .
[Beretta 2017] Beretta, G.L.; Cassinelli, G.; Pennati, M.; Zuco, V.; Gatti, L. Overcoming ABC transporter-mediated multidrug resistance The dual role of tyrosine kinase inhibitors as multitargeting agents (2017), Eur. J. Med. Chem., 142, 271-289 .
[Dou 2016] Dou, W.; Zhu, J.; Wang, T.; Wang, W.; Li, H.; Chen, X.; Guan, W. Mutations of charged amino acids at the cytoplasmic end of transmembrane helix 2 affect transport activity of the budding yeast multidrug resistance protein Pdr5p (2016), FEMS Yeast Res., 16, pii: fow031 .
[Pan 2016] Pan, X.; Mei, H.; Qu, S.; Huang, S.; Sun, J.; Yang, L.; Chen, H. Prediction and characterization of P-glycoprotein substrates potentially bound to different sites by emerging chemical pattern and hierarchical cluster analysis (2016), Int. J. Pharm., 502, 61-69 .
[Esser 2017] Esser, L.; Zhou, F.; Pluchino, K.M.; Shiloach, J.; Ma, J.; Tang, W.K.; Gutierrez, C.; Zhang, A.; Shukla, S.; Madigan, J.P.; Zhou, T.; Kwong, P.D.; Ambudkar, S.V.; Gottesman, M.M.; Xia, D. Structures of the multidrug transporter P-glycoprotein reveal asymmetric ATP binding and the mechanism of polyspecificity (2017), J. Biol. Chem., 292, 446-461 .
[Enright 2018] Enright, E.F.; Govindarajan, K.; Darrer, R.; MacSharry, J.; Joyce, S.A.; Gahan, C.G.M. Gut microbiota-mediated bile acid transformations alter the cellular response to multidrug resistant transporter substrates in vitro focus on P-glycoprotein (2018), Mol. Pharm., 15, 5711-5727 .
[Guan 2015] Guan, G.F.; Zhang, D.J.; Zheng, Y.; Wen, L.J.; Yu, D.J.; Lu, Y.Q.; Zhao, Y. Significance of ATP-binding cassette transporter proteins in multidrug resistance of head and neck squamous cell carcinoma (2015), Oncol. Lett., 10, 631-636 .
[Dai 2017a] Dai, F.; Yoo, W.G.; Lee, J.Y.; Lu, Y.; Pak, J.H.; Sohn, W.M.; Hong, S.J. Multidrug resistance-associated protein 4 is a bile transporter of Clonorchis sinensis simulated by in silico docking (2017), Parasit. Vectors, 10, 578 .
[Tocchetti 2016] Tocchetti, G.N.; Rigalli, J.P.; Arana, M.R.; Villanueva, S.S.M.; Mottino, A.D. Modulation of expression and activity of intestinal multidrug resistance-associated protein 2 by xenobiotics (2016), Toxicol. Appl. Pharmacol., 303, 45-57 .